SynGO synapse annotation of Rps11
GO-CAM causal activity model. Organism: Mus musculus.
Rationale: 18/5/2018 Pim rule: NAS_CPLX_1 rationale: Ribosomes are present in the axonal compartment (Fig.1, RL22 used as marker protein using the RiboTag mouse line; electron and fluorescence microscopy) and protein translation is shown to occur in this compartment (PMID:27321671). RS11 is a generally accepted constituent of the ribosome. No functions of RS11 are known independent from the ribosomal complex. Inference to term "ribosome (GO:0005840)" part_of "presynapse (GO:0098793)" is trivial. C_ref CC: SynGO ID #1681 ("presynaptic ribosome") P_inf CC: SynGO ID #3205 P_inf CC additional: - Bayes et al.(2012), PMID:23071613, TableS1, prep:psd - Distler et al.(2014), PMID:25211037, Table S1, prep:synapse Complex membership: RS11 protein is a fixed member of the 40S ribosomal subunit complex. - Shown in crystal structure (PMID:28138070, see Fig.1, name: us17) - GO annotations to "structural constituent of ribosome (GO:0003735)" (ISO and IEA). Experimental description: "In-depth protein profiling of the postsynaptic density from mouse hippocampus using data-independent acquisition proteomics."

Annotated activities:
1. activity of Rps11 [author statement without traceable support: PMID 25211037]
   occurs in: ribosome (part of presynapse) [PMID 25211037]

Gene products: Rps11